Relations of Homo sapiens SNX15 in Comparative Toxicogenomics Database, through Pathway Commons
This database curates links between chemicals and genes. Its gene-to-gene pairs are inferred by rule, often only because both genes are linked to the same chemical, so the cited papers may not show a direct effect.

SNX15 has its expression controlled by INS [PMID 28628672].
SNX15 is affected by 3-isobutyl-1-methyl-7H-xanthine [PMID 28628672]; Arsenic [PMID 25304211]; Resveratrol [PMID 23557933]; aflatoxin B1 [PMID 30157460]; benzo[a]pyrene [PMID 27901495]; bisphenol F [PMID 28628672]; caffeine [PMID 35688186]; cobalt dichloride [PMID 19320972]; decabromodiphenyl ether [PMID 24834073]; dexamethasone [PMID 28628672]; dimethyl sulfoxide [PMID 24834073]; indometacin [PMID 28628672]; ivermectin [PMID 32959892]; urethane [PMID 28818685]; valproic acid [PMID 25979313, 29154799].